CSM2 (SGD:S000001394)
Organism: Saccharomyces cerevisiae S288C
Type: Gene Ontology causal activity model

Annotated activities:
- CPX-3087 has ATP-dependent activity, acting on DNA [direct assay: PMID 39647428]
- CSM2 has DNA replication origin binding [direct assay: PMID 39838174]
- CSM2 acts in maintenance of rDNA [genetic interaction: PMID 21372173]
- CSM2 acts in meiotic chromosome segregation [mutant phenotype: PMID 11470404]
- CSM2 acts in DNA recombinase assembly [mutant phenotype: PMID 23575680]
- CSM2 acts in recombinational repair [genetic interaction: PMID 15654096]
- CSM2 has single-stranded DNA binding [direct assay: PMID 39647428]
- PSY3 has single-stranded DNA binding [direct assay: PMID 39647428]
- CPX-3087 has single-stranded DNA binding [direct assay: PMID 39647428]
Other statements:
- CSM2 (located in cytoplasm) [high throughput direct assay: PMID 14562095]
- CSM2 (located in nucleus) [high throughput direct assay: PMID 14562095]
- CSM2 (located in site of double-strand break) [mutant phenotype: PMID 23575680]
- CSM2 (part of Shu complex) [physical interaction: PMID 15654096]